MNXR160017: O-antigen group O:52 polymerase yielding a very long O antigen chain length (100 repeat units)

Reaction: Periplasmic O antigen group O:52 polysaccharide with a very long chain length (100 repeat units) + 99 undecaprenyl diphosphate = 100 Periplasmic O antigen group O:52 repeat unit on undecaprenyl diphosphate carrier
Not balanced or not checked.

The same reaction in each source database:
- BiGG OA52PVL (O-antigen group O:52 polymerase yielding a very long O antigen chain length (100 repeat units)): 99 Undecaprenyl diphosphate + Periplasmic O antigen group O:52 polysaccharide with a very long chain length (100 repeat units) = 100 Periplasmic O antigen group O:52 repeat unit on undecaprenyl diphosphate carrier
